A biosynthetic gene cluster
Organism: Micromonospora yangpuensis (NCBI taxon 683228)
Biosynthetic class: PKS
Locus: FMIA01000002.1, positions 3872505-3913761
Annotation: completeness unknown, quality questionable.

Genes, in cluster order
GA0070617_3538 (SCL57485.1; 136 aa, - strand): hypothetical protein
GA0070617_3539 (SCL57488.1; 85 aa, - strand): toxin YoeB
GA0070617_3540 (SCL57493.1; 92 aa, + strand): prevent-host-death family protein
GA0070617_3541 (SCL57494.1; 136 aa, + strand): Predicted nucleic acid-binding protein, contains PIN domain
GA0070617_3542 (SCL57497.1; 524 aa, - strand): DNA polymerase-3 subunit epsilon
GA0070617_3543 (SCL57501.1; 587 aa, + strand): sporadically distributed protein, TIGR04141 family
GA0070617_3544 (SCL57502.1; 152 aa, + strand): hypothetical protein
GA0070617_3546 (SCL57507.1; 156 aa, - strand): protein of unknown function
GA0070617_3547 (SCL57511.1; 332 aa, - strand): lipid kinase, YegS/Rv2252/BmrU family
GA0070617_3548 (SCL57515.1; 199 aa, - strand): LysM domain-containing protein
GA0070617_3549 (SCL57517.1; 94 aa, + strand): hypothetical protein
GA0070617_3550 (SCL57521.1; 509 aa, - strand): DNA-binding transcriptional activator of the SARP family. predicted role: regulatory
GA0070617_3551 (SCL57524.1; 329 aa, + strand): Protein of unknown function
GA0070617_3552 (SCL57527.1; 629 aa, + strand): Repeat domain-containing protein
GA0070617_3553 (SCL57531.1; 335 aa, + strand): hypothetical protein
GA0070617_3554 (SCL57535.1; 1900 aa, + strand): enediyne polyketide synthase. predicted role: biosynthetic; domain order PKS_KS(Enediyne-KS) - PKS_AT - PKS_KR - PKS_DH
GA0070617_3555 (SCL57538.1; 144 aa, + strand): enediyne biosynthesis thioesterase
GA0070617_3556 (SCL57541.1; 230 aa, - strand): transcriptional regulator, HxlR family. predicted role: regulatory
GA0070617_3557 (SCL57545.1; 630 aa, - strand): Predicted ATPase. predicted role: regulatory
GA0070617_3558 (SCL57548.1; 453 aa, + strand): ubiquinone biosynthesis protein
GA0070617_3559 (SCL57552.1; 194 aa, + strand): hypothetical protein
GA0070617_3560 (SCL57556.1; 177 aa, + strand): hypothetical protein
GA0070617_3561 (SCL57559.1; 369 aa, - strand): Uncharacterized conserved protein YndB, AHSA1/START domain. domain order Polyketide_cyc2
GA0070617_3562 (SCL57561.1; 210 aa, - strand): hypothetical protein
GA0070617_3563 (SCL57563.1; 441 aa, - strand): HEAT repeat-containing protein
GA0070617_3564 (SCL57566.1; 509 aa, + strand): KR domain-containing protein. domain order PKS_KR
GA0070617_3565 (SCL57569.1; 283 aa, + strand): Uncharacterized conserved protein YndB, AHSA1/START domain. domain order Polyketide_cyc2
GA0070617_3566 (SCL57573.1; 285 aa, + strand): transcriptional regulator, AraC family. predicted role: regulatory
GA0070617_3567 (SCL57575.1; 402 aa, - strand): 2-polyprenyl-6-methoxyphenol hydroxylase. predicted role: other
GA0070617_3568 (SCL57580.1; 436 aa, - strand): ubiquinone biosynthesis protein
GA0070617_3569 (SCL57581.1; 378 aa, + strand): Methyltransferase domain-containing protein. predicted role: biosynthetic, additional
GA0070617_3570 (SCL57586.1; 144 aa, + strand): Predicted ester cyclase. predicted role: biosynthetic, additional; domains PF07366
GA0070617_3571 (SCL57589.1; 485 aa, + strand): alpha/beta hydrolase fold. predicted role: biosynthetic, additional; domains PF00561
GA0070617_3572 (SCL57594.1; 477 aa, + strand): TAP-like protein. predicted role: biosynthetic, additional; domains PF00561

References: PMID 29086572

This cluster makes yangpumicin A (MIBiG BGC0002387).

Compounds
yangpumicin A: SMILES C[C@H]([C@]12[C@@H]3C#CC=CC#C[C@H]([C@@]1(O2)C4=CC(=C5C(=C4N3)C(=O)C6=C(C5=O)C=CC=C6O)O)O)O; database ids npatlas:NPA023891